Organism: Homo sapiens

Receptors in cell-cell communication lists:
VDR (Vitamin D3 receptor): listed by MetaLinksDB; metabolite binding; score 883; metabolite activation

Ligand: Alfacalcidol